RHEA:17785: glutamate decarboxylase

Enzyme classification: EC 4.1.1.15, glutamate decarboxylase
Equation: L-glutamate + H(+) = 4-aminobutanoate + CO2
Left side:
- L-glutamate [L-glutamate(1−)]: CHEBI:29985; formula C5H8NO4, charge -1; SMILES [NH3+][C@@H](CCC(=O)[O-])C(=O)[O-]
- H(+) [hydron]: CHEBI:15378; formula H, charge 1; SMILES [H+]
Right side:
- 4-aminobutanoate [γ-aminobutyric acid zwitterion]: CHEBI:59888; formula C4H9NO2, charge 0; SMILES [NH3+]CCCC(=O)[O-]
- CO2 [carbon dioxide]: CHEBI:16526; formula CO2, charge 0; SMILES O=C=O
Reaction SMILES (left to right): [NH3+][C@@H](CCC(=O)[O-])C(=O)[O-].[H+]>>[NH3+]CCCC(=O)[O-].O=C=O
Status: approved, chemically balanced.
Gene Ontology function: GO:0004351 glutamate decarboxylase activity
Cross-references: EcoCyc GLUTDECARBOX-RXN; MetaCyc GLUTDECARBOX-RXN; Reactome R-HSA-888572.3; Reactome R-HSA-888577.3; KEGG R00261

Enzymes curated in Swiss-Prot (45 proteins, 27 organisms):
- Aliivibrio fischeri (strain ATCC 700601 / ES114) (Vibrio fischeri): gadA, Glutamate decarboxylase (Q5E5Y7; experimental; PMID:28446608)
- Gallus gallus (Chicken): GLUL, Glutamine synthetase (P16580; experimental; PMID:19895308)
- Homo sapiens (Human): GAD2, Glutamate decarboxylase 2 (Q05329; physiological direction left-to-right; curator inference; PMID:8999827); GAD1, Glutamate decarboxylase 1 (Q99259; physiological direction left-to-right; experimental; PMID:10671565, PMID:17384644)
- Mus musculus (Mouse): Gad1, Glutamate decarboxylase 1 (P48318; physiological direction left-to-right; experimental; PMID:9177246); Gad2, Glutamate decarboxylase 2 (P48320)
- Psilocybe cubensis (Psychedelic mushroom) (Stropharia cubensis): PcGAD1, Glutamate decarboxylase 1 (A0A565D474; physiological direction left-to-right; experimental; PMID:30484626); PcGAD2, Glutamate decarboxylase 2 (A0A565D475; physiological direction left-to-right; by similarity)
- Pyrococcus horikoshii (strain ATCC 700860 / DSM 12428 / JCM 9974 / NBRC 100139 / OT-3): mfnA, L-aspartate/L-glutamate decarboxylase (O58679; experimental; PMID:19129626)
- Rattus norvegicus (Rat): Gad1, Glutamate decarboxylase 1 (P18088; physiological direction left-to-right; experimental; PMID:1924335); Gad2, Glutamate decarboxylase 2 (Q05683; physiological direction left-to-right; curator inference; PMID:8999827)
- Arabidopsis thaliana (Mouse-ear cress): GAD2, Glutamate decarboxylase 2 (Q42472; physiological direction left-to-right; curator inference; PMID:9700069, PMID:9701597); GAD1, Glutamate decarboxylase 1 (Q42521; physiological direction left-to-right; curator inference; PMID:9700069); GAD5, Glutamate decarboxylase 5 (Q9LSH2); GAD4, Glutamate decarboxylase 4 (Q9ZPS3); GAD3, Glutamate decarboxylase 3 (Q9ZPS4)
- Bos taurus (Bovine): GAD1, Glutamate decarboxylase 1 (Q0VCA1; physiological direction left-to-right; by similarity)
- Canis lupus familiaris (Dog) (Canis familiaris): GAD1, Glutamate decarboxylase 1 (A0PA85; physiological direction left-to-right; by similarity); GAD2, Glutamate decarboxylase 2 (Q4PRC2)
- Dictyostelium discoideum (Social amoeba): gadB, Glutamate decarboxylase B (Q54IJ3); gadA, Glutamate decarboxylase A (Q54VQ5)
- Drosophila melanogaster (Fruit fly): Gad1, Glutamate decarboxylase (P20228)
- Escherichia coli (strain K12): gadA, Glutamate decarboxylase alpha (P69908); gadB, Glutamate decarboxylase beta (P69910)
- Escherichia coli O157:H7: gadA, Glutamate decarboxylase alpha (P58228); gadB, Glutamate decarboxylase beta (P69911)
- Escherichia coli O6:H1 (strain CFT073 / ATCC 700928 / UPEC): gadA, Glutamate decarboxylase alpha (P69909); gadB, Glutamate decarboxylase beta (Q8FHG5)
- Felis catus (Cat) (Felis silvestris catus): GAD1, Glutamate decarboxylase 1 (P14748; physiological direction left-to-right; by similarity)
- Lactococcus lactis subsp. cremoris (strain MG1363): gadB, Glutamate decarboxylase (O30418)
- Lactococcus lactis subsp. lactis (strain IL1403) (Streptococcus lactis): gadB, Glutamate decarboxylase (Q9CG20)
- Listeria innocua serovar 6a (strain ATCC BAA-680 / CLIP 11262): lin2528, Probable glutamate decarboxylase gamma (Q928K4); gadB, Glutamate decarboxylase beta (Q928R9)
- Listeria monocytogenes serovar 1/2a (strain ATCC BAA-679 / EGD-e): lmo2434, Probable glutamate decarboxylase gamma (Q8Y4K4); gadB, Glutamate decarboxylase beta (Q9EYW9); gadA, Glutamate decarboxylase alpha (Q9F5P3)
- Pan troglodytes (Chimpanzee): GAD1, Glutamate decarboxylase 1 (Q5IS68; physiological direction left-to-right; by similarity)
- Petunia hybrida (Petunia): GAD, Glutamate decarboxylase (Q07346)
- Pongo abelii (Sumatran orangutan) (Pongo pygmaeus abelii): GAD1, Glutamate decarboxylase 1 (Q5R7S7; physiological direction left-to-right; by similarity)
- Saccharomyces cerevisiae (strain ATCC 204508 / S288c) (Baker's yeast): GAD1, Glutamate decarboxylase (Q04792)
- Shigella flexneri: gadB, Glutamate decarboxylase beta (P69912); gadA, Glutamate decarboxylase alpha (Q83PR1)
- Solanum lycopersicum (Tomato) (Lycopersicon esculentum): Glutamate decarboxylase (P54767)
- Sus scrofa (Pig): GAD1, Glutamate decarboxylase 1 (P48319; physiological direction left-to-right; by similarity); GAD2, Glutamate decarboxylase 2 (P48321)

Literature: PMID:14081858, PMID:19895308, PMID:4937550, PMID:19129626
